String pathway analysis of the significant genes with k means clustering → Red: apoptosis network (Bcl-2 family protein complex), yellow: Aspartyl transferase activity, Green: S100 protein pathway (1
Gene expression analysis of Schizophrenia. Gunjan Sharma, et al. Bioinformation. 2024;20(11). PMC11953522, F2

String pathway analysis of the significant genes with k means clustering → Red: apoptosis network (Bcl-2 family protein complex), yellow: Aspartyl transferase activity, Green: S100 protein pathway (1. RAGE receptor binding & 2. Metal sequestration by antimicrobial proteins and Regulation of endothelin production)

Automatic matches of the figure's words to Homo sapiens gene names (unchecked): S100A9, S100A8, S100A12, BMF, SH2B2, CBL, CBLC, GRB2, CBLB, HRK, BCL2L1, CLEC6A, BCL2L11, MCL1, BCL2L2, BIK, PMAIP1, BID
